3-thiomethyl-5,6-(dimethoxyphenyl)-1,2,4-triazine
Rattus norvegicus, Comparative Toxicogenomics Database, MeSH C577054

Interactions in context:
- 3-thiomethyl-5,6-(dimethoxyphenyl)-1,2,4-triazine inhibits the reaction [Hydrogen Peroxide results in increased phosphorylation of MAPK1 protein] (PMID 22542758)
